Protein translocase subunit SecA (secA, b0098, UniProt P10408)

Organism: Escherichia coli K-12 MG1655
EC: 7.4.2.8
General function: protein transport by the Sec complex
Specific function: Required for protein export, interacts with the SecYEG preprotein conducting channel. SecA has a central role in coupling the hydrolysis of ATP to the transfer of proteins into and across the cell membrane, serving both as a receptor for the preprotein-SecB complex and as an ATP-driven molecular motor driving the stepwise translocation of polypeptide chains across the membrane.

Gene Ontology
Function: ATP binding; cell envelope Sec protein transport complex; chaperone-mediated protein folding; cytoplasm; cytosol; identical protein binding; integral component of plasma membrane; intracellular protein transmembrane transport; metal ion binding; plasma membrane; protein import; protein targeting; protein transport; protein transport by the Sec complex; protein-transmembrane transporting ATPase activity